EC 3.6.1.71: adenosine-5'-diphospho-5'-[DNA] diphosphatase (BRENDA) (part 2 of 2)

Crystal structure:
- aprataxin forkhead-associated domain and modeling of the pSDpTD peptide into the apo structure. pT recognition is provided by residues Arg29 and Ser41; Homo sapiens [Becherel 2010]
- crystal structure in complex with GMP, to 1.5 A resolution. GMP binds at the same position and in the same anti nucleoside conformation as AMP, and aprataxin makes more extensive nucleobase contacts with guanine than with adenine, via a hydrogen bonding network to the guanine O6, N1, N2 base edge; Schizosaccharomyces pombe [Chauleau 2015]
- purified wild-type enzyme in complex with RNA/DNA, hAPTX-nicked-RNA-DNA-AMP-Zn2+ complex is grown by mixing 300 nl of 10 mg/ml hAptx (165-342) protein and 1 mM AMP, 1.5:1 DNA:protein molar ratio, in 150 mM NaCl, 20 mM Tris-HCl, pH 7.5, and 0.1% 2-mercaptoethanol, with an equal volume of precipitant solution containing 100 mM MES, pH 6.5, 16% w/v PEG 3350 at 4°C, methods for mutant product complexes hAPTX-R199H/RNA-DNA/AMP-Zn2+, hAPTXH201Q/RNA-DNA/AMP-Zn2+, hAPTX-S242N/RNA-DNA/AMPZn2+, hAPTX-L248M/DNA/AMP-Zn2+, and hAPTX-V263G/RNA-DNA/AMP-Zn2+, differ, overview. X-ray diffraction structure determination and analysis, molecular replacement using PDB ID 4NDG as a search model; Homo sapiens [Tumbale 2018]
- structure of APTX in complex with DNA, AMP and Zn2+ reveals active site and DNA interaction clefts formed by fusing a histidine triad nucleotide hydrolase with an DNA minor groove binding C2HE Zn-finger. An Aptx helical wedge interrogates the base stack for DNA end/nick sensing. Histidine triad nucleotide hydrolase, Zn-finger, the wedge, and an [F/Y]PK pivot motif cooperate to distort terminal DNA base-pairing and direct 5'-AMP into the active site pocket; Schizosaccharomyces pombe [Tumbale 2011]
- structures of aprataxin Hnt3 in its apo form and in complex with dsDNA and dsDNA-AMP. The bound DNA adopts a 5'-flap conformation that facilitates 5'-AMP access to the active site, where AMP cleavage occurs by a canonical catalytic mechanism; Schizosaccharomyces pombe [Gong 2011]

Cloning:
- expression in Escherichia coli; Homo sapiens [Seidle 2005]
- expression in Saccharomyces cerevisiae; Homo sapiens [Kijas 2006]
- recombinant expression of His-tagged human APTX in Escherichia coli strain Rosetta 2 (DE3) cells; Homo sapiens [Tumbale 2018]

Purification:
- recombinant His-tagged human APTX from Escherichia coli strain Rosetta 2 (DE3) cells by nickel affinity chromatography; Homo sapiens [Tumbale 2018]

Application:
- medicine (mutations in aprataxin cause ataxia-ocular apraxia 1, leading to early onset ataxia, oculomotor apraxia and cerebellar atrophy as well as axonal motor neuropathy and the later decrease of serum albumin levels and elevation of total cholesterol); Homo sapiens [Moreira 2001]
- medicine ataxia-oculomotor apraxia, AOA1, is a neurological disorder with symptoms that overlap those of ataxiatelangiectasia, characterized by abnormal responses to double-strand DNA breaks and genome instability. The gene mutated in AOA1, APTX, codes for aprataxin which contains domains of homology with proteins involved in DNA damage signalling and repair. Cells from AOA1 show enhanced sensitivity to agents that cause single-strand breaks in DNA but there is no evidence for a gross defect in single-strand break repair; Homo sapiens [Gueven 2004]
- medicine cells from patients with ataxia oculomotor apraxia AOA1 show reduced expression of poly-ADP ribose polymerase PARP-1, apurinic endonuclease APE1 and N-glycosylase/DNA lyase OGG1. AOA1 cells exhibit elevated levels of oxidative DNA damage coupled with reduced base excision and gap filling repair efficiencies; Homo sapiens [Harris 2009]

Names used:
- aprataxin; Homo sapiens, Schizosaccharomyces pombe [Sano 2004, Chauleau 2015, Hanaoka 2015, Garcia-Diaz 2015]
- aprataxin-like protein; Schizosaccharomyces pombe, Arabidopsis thaliana [Tumbale 2011, Guranowski 2010]
- APTX; Homo sapiens [Sano 2004, Hanaoka 2015, Tumbale 2018, Garcia-Diaz 2015, Rass 2007]
- HNT3; Saccharomyces cerevisiae, Schizosaccharomyces pombe [Daley 2010, Tumbale 2011, Chauleau 2015, Gong 2011]
- I79_019989; Cricetulus griseus [Marriott 2015]
- RNA-DNA deadenylase; Homo sapiens [Tumbale 2018]

References:
[Harris 2009] Harris, J.L.; Jakob, B.; Taucher-Scholz, G.; Dianov, G.L.; Becherel, O.J.; Lavin, M.F. Aprataxin, poly-ADP ribose polymerase 1 (PARP-1) and apurinic endonuclease 1 (APE1) function together to protect the genome against oxidative damage (2009), Hum. Mol. Genet., 18, 4102-4117.
[Sano 2004] Sano, Y.; Date, H.; Igarashi, S.; Onodera, O.; Oyake, M.; Takahashi, T.; Hayashi, S.; Morimatsu, M.; Takahashi, H.; Makifuchi, T.; Fukuhara, N.; Tsuji, S. Aprataxin, the causative protein for EAOH is a nuclear protein with a potential role as a DNA repair protein (2004), Ann. Neurol., 55, 241-249.
[Daley 2010] Daley, J.M.; Wilson, T.E.; Ramotar, D. Genetic interactions between HNT3/aprataxin and RAD27/FEN1 suggest parallel pathways for 5' end processing during base excision repair (2010), DNA Repair, 9, 690-699.
[Gueven 2004] Gueven, N.; Becherel, O.J.; Kijas, A.W.; Chen, P.; Howe, O.; Rudolph, J.H.; Gatti, R.; Date, H.; Onodera, O.; Taucher-Scholz, G.; Lavin, M.F. Aprataxin, a novel protein that protects against genotoxic stress (2004), Hum. Mol. Genet., 13, 1081-1093.
[Seidle 2005] Seidle, H.F.; Bieganowski, P.; Brenner, C. Disease-associated mutations inactivate AMP-lysine hydrolase activity of aprataxin (2005), J. Biol. Chem., 280, 20927-20931.
[Kijas 2006] Kijas, A.W.; Harris, J.L.; Harris, J.M.; Lavin, M.F. Aprataxin forms a discrete branch in the HIT (histidine triad) superfamily of proteins with both DNA/RNA binding and nucleotide hydrolase activities (2006), J. Biol. Chem., 281, 13939-13948.
[Moreira 2001] Moreira, M.C.; Barbot, C.; Tachi, N.; Kozuka, N.; Uchida, E.; Gibson, T.; Mendonca, P.; Costa, M.; Barros, J.; Yanagisawa, T.; Watanabe, M.; Ikeda, Y.; Aoki, M.; Nagata, T.; Coutinho, P.; Sequeiros, J.; Koenig, M. The gene mutated in ataxia-ocular apraxia 1 encodes the new HIT/Zn-finger protein aprataxin (2001), Nat. Genet., 29, 189-193.
[Tumbale 2011] Tumbale, P.; Appel, C.D.; Kraehenbuehl, R.; Robertson, P.D.; Williams, J.S.; Krahn, J.; Ahel, I.; Williams, R.S. Structure of an aprataxin-DNA complex with insights into AOA1 neurodegenerative disease (2011), Nat. Struct. Mol. Biol., 18, 1189-1195.
[Becherel 2010] Becherel, O.J.; Jakob, B.; Cherry, A.L.; Gueven, N.; Fusser, M.; Kijas, A.W.; Peng, C.; Katyal, S.; McKinnon, P.J.; Chen, J.; Epe, B.; Smerdon, S.J.; Taucher-Scholz, G.; Lavin, M.F. CK2 phosphorylation-dependent interaction between aprataxin and MDC1 in the DNA damage response (2010), Nucleic Acids Res., 38, 1489-1503.
[Chauleau 2015] Chauleau, M.; Jacewicz, A.; Shuman, S. DNA3pp5G de-capping activity of aprataxin: effect of cap nucleoside analogs and structural basis for guanosine recognition (2015), Nucleic Acids Res., 43, 6075-6083.
[Hanaoka 2015] Hanaoka, K.; Tanaka, W.; Kayanuma, M.; Shoji, M. A QM/MM study of the 5'-AMP DNA hydrolysis of aprataxin (2015), Chem. Phys. Lett., 631-632, 16-20 .
[Tumbale 2018] Tumbale, P.; Schellenberg, M.; Mueller, G.; Fairweather, E.; Watson, M.; Little, J.; Krahn, J.; Waddell, I.; London, R.; Williams, R. Mechanism of APTX nicked DNA sensing and pleiotropic inactivation in neurodegenerative disease (2018), EMBO J., 37, e98875 .
[Garcia-Diaz 2015] Garcia-Diaz, B.; Barca, E.; Balreira, A.; Lopez, L.C.; Tadesse, S.; Krishna, S.; Naini, A.; Mariotti, C.; Castellotti, B.; Quinzii, C.M. Lack of aprataxin impairs mitochondrial functions via downregulation of the APE1/NRF1/NRF2 pathway (2015), Hum. Mol. Genet., 24, 4516-4529 .
[Marriott 2015] Marriott, A.S.; Copeland, N.A.; Cunningham, R.; Wilkinson, M.C.; McLennan, A.G.; Jones, N.J. Diadenosine 5', 5'''-P(1),P(4)-tetraphosphate (Ap4A) is synthesized in response to DNA damage and inhibits the initiation of DNA replication (2015), DNA Repair, 33, 90-100 .
[Rass 2007] Rass, U.; Ahel, I.; West, S.C. Actions of aprataxin in multiple DNA repair pathways (2007), J. Biol. Chem., 282, 9469-9474 .
[Gong 2011] Gong, Y.; Zhu, D.; Ding, J.; Dou, C.N.; Ren, X.; Gu, L.; Jiang, T.; Wang, D.C. Crystal structures of aprataxin ortholog Hnt3 reveal the mechanism for reversal of 5-adenylated DNA (2011), Nat. Struct. Mol. Biol., 18, 1297-1299 .
[Guranowski 2010] Guranowski, A.; Wojdyla, A.; Zimny, J.; Wypijewska, A.; Kowalska, J.; Lukaszewicz, M.; Jemielity, J.; Darzynkiewicz, E.; Jagiello, A.; Bieganowski, P. Recognition of different nucleotidyl-derivatives as substrates of reactions catalyzed by various HIT-proteins (2010), New J. Chem., 34, 888-893 .